Curated chemical-gene interactions, Comparative Toxicogenomics Database
Organism: Homo sapiens

The compound results in decreased expression of protein:
- AAK1, AAR2, ABAT, ABCE1, ACO1, ACTBL2, ACTR10, ADAM10, ADAP2, ADAR, ADH5, ADRM1, ADSS1, AFDN, AGO3, AHCYL1, AHCYL2, ALDOA, ALDOC, ALMS1, ANK1, ANXA11, AP1G2, APAF1, APPL1, ARAP1, ARF6, ARFGEF2, ARFIP1, ARHGAP5, ARHGDIA, ARHGEF6, ARHGEF7, ARID1A, ARL8A, ARPC5, ARRB1, ASAP1, ASCC3, ASH2L, ATG3, ATP2B1, ATP5F1A, ATXN10, BAZ1B, BCAP31, BCAT2, BCL9L, BCOR, BHMT, BOP1, BRAT1, BTAF1, BTK, BZW1, C1QTNF3, C6orf47, C8G, CAP2, CAPZA2, CARNS1, CASP1, CATSPERG, CAVIN2, CCDC33, CDK5RAP3, CDK9, CHAT, CHD3, CLASP1, CLIC2, CLIC3, CLTA, CMTR1, CNGB1, CNOT6L, CNP, COASY, COG1, COL10A1, COL7A1, COMMD1, COMMD4, COMT, COPG2, CORO1C, CPN2, CPSF2, CPSF3, CPSF6, CRIP2, CSNK2A1, CTDSPL2, CTNNBL1, CTSG, CTSL, CUL3, CUX1, CYB5R2, CYB5R3, DAB2, DBNL, DCPS, DCTN2, DDB2, DDT, DDX19A, DDX5, DDX60, DENND4B, DGKA, DHX15, DHX36, DHX38, DHX8, DIS3, DNAH17, DNAJB1, DNAJC10, DNAJC13, DNM3, DOCK5, DOCK8, DOP1B, DPP9, DSG2, DST, DYNC2H1, DYNLL1, EFEMP1, EFHD1, EFL1, EIF1AX, EIF2B1, EIF2B4, EIF2B5, EIF3K, EIF4B, ELMO1, ELOB, EMG1, EML1, EML2, ENDOD1, ENGASE, EPHX2, EPM2AIP1, EPN1, EPS15, EPS8L1 (PMID 31675489)
- ERBIN, ERICH3, ERO1A, ESYT2, EXOC4, EXOC6B, EXOC8, F13B, FAM91A1, FARSA, FAT4, FBN3, FBXL18, FBXO7, FCN3, FGD3, FH, FHL1, FKBP2, FLAD1, FLOT1, FMNL2, FMR1, FNIP2, FXR1, G3BP1, GART, GBE1, GFUS, GGA1, GGH, GLUL, GLYR1, GNAI1, GNL1, GOLGA4, GORASP2, GPC3, GSTM1, GTF3C4, GUCY1A2, H2AC1, H2AC21, HACE1, HADHA, HBD, HBM, HBZ, HEATR5A, HIP1R, HK1, HMGA1, HMOX1, HNRNPA3, HPGDS, HPX, HSD17B2, HSPH1, HTATIP2, HTRA4, IDH3A, IDO1, IFIT1, IGF2BP2, IGHA2, IGHV3-15, IGHV5-51, IGKV1-6, IMPDH2, INPPL1, INTS9, IPO11, IPO13, IPO4, IRS2, ISOC1, IST1, ITGA5, ITPA, IWS1, KANK2, KCMF1, KCTD21, KDM1A, KHDRBS1, KIAA1614, KLC4, KPNA6, LAGE3, LAMTOR1, LAMTOR2, LASP1, LDAH, LGALS3, LGMN, LIMA1, LIMS1, LONP1, LRP1B, LRRC40, LSM2, MAD1L1, MAGEA10, MAP2K2, MAP2K4, MAP3K4, MAPK1, MAPK3, MAPRE2, MARCHF6, MAT1A, MAT2A, MBD3, MBTPS1, MDH2, MED12L, MESD, MGLL, MICAL1, MICALL1, MMS19, MON2, MOV10, MPRIP, MPST, MROH1, MTHFD1, MTM1, MTMR10, MTOR, MYBBP1A, MYCBP2, MYEF2, MYH11, MYH2, MYL12B, MYL9, MYO1E, NAGA, NAIP, NANS, NASP, NBEAL2, NCKAP1L, NDRG1, NELFCD, NF1, NHERF1, NIT1, NME2 (PMID 31675489)
- NMNAT1, NONO, NSUN2, NUBP2, OAS3, OBSCN, OGT, OPHN1, OSBPL11, OSBPL1A, OSGEP, PAPSS2, PARP1, PBDC1, PCMT1, PCNA, PCYOX1, PCYOX1L, PDE12, PDLIM5, PDXK, PEPD, PFAS, PFN2, PGM3, PGRMC2, PHGDH, PHIP, PHPT1, PHYHIPL, PIK3CB, PIK3R4, PIP4K2A, PLCB3, PLD3, PLS1, PNKP, POLR1C, POLR2A, POLR2E, POR, POTEC, PPFIA1, PPP1CA, PPP1R12A, PPP1R8, PPP2R1A, PPP2R1B, PPP2R5D, PPP4R1, PPP4R3B, PPP6R1, PRDX5, PRKAA1, PRKAB1, PRKAG1, PRPF19, PRPF38A, PRPF4, PRPSAP2, PSG1, PSG11, PSMC6, PSMD4, PSMD8, PSPC1, PTBP3, PTER, PTGES2, PTPN23, PUM3, PXDN, PYGM, RAB11FIP1, RAB2B, RAB3GAP2, RAB6A, RAC1, RALB, RANBP9, RBBP7, RBM39, RBM47, RBM8A, RCC2, RCN2, RDH14, RGN, RHEB, RHOC, RIF1, RNASE1, RNF20, RNH1, RNMT, ROCK1, RP1, RP1L1, RPL10, RPL10A, RPL13, RPL14, RPL18, RPL21, RPL23, RPL24, RPL3, RPL31, RPL4, RPL7A, RPLP1, RPN2, RPS10, RPS11, RPS15, RPS15A, RPS17, RPS20, RPS21, RPS26, RPS3A, RPTOR, RRM1, RTN3, RYR1, S100A10, S100A11, SAMD9L, SBDS, SCIN, SCRIB, SCYL1, SEC23B, SEC24B, SEC24D, SELENOF, SEPHS1, SEPTIN10, SFPQ, SFTPD, SH3GL1, SIPA1L2, SIRT2, SKP1, SMARCA2, SMCHD1, SNRPA1, SNRPB2, SNU13, SNX17 (PMID 31675489)
- SNX18, SNX27, SNX5, SORBS1, SPAG5, SPR, SPTA1, SPTBN2, SRC, SRSF11, SRSF3, SRSF7, SSH3, SSRP1, ST13P5, STC1, STRN3, STX7, STXBP1, STXBP3, SULT1A1, SULT1A4, SULT2B1, SUPT16H, SURF4, SYK, SYMPK, SYNE2, SYNJ1, SZT2, TACC2, TAGLN3, TARDBP, TBC1D10A, TBCD, TCF20, TES, TGFB1, TGFB1I1, THBS4, TIPRL, TJP2, TKFC, TLN2, TMEM33, CNOT12, TNPO2, TNS1, TOLLIP, TRA2A, TRA2B, TRIM16, TRIM33, TRMT1L, TRMT61A, TSN, TTLL12, TUBA1B, TUBA3E, TUBA8, TUBB1, TUBB2A, TUBB6, TUBG1, TWF1, UBE3C, UBR5, UFSP2, UMPS, UROD, USP24, USP34, VCAN, VPS11, VPS18, VPS33B, VPS36, VPS4A, VPS4B, VRK1, VTA1, VWA8, WAPL, WASL, WDFY1, WDR43, WIPI1, XIRP2, XPO5, XRCC1, XYLT1, YWHAH, ZC3H4, ZC3HAV1L, ZNF185, ZNF281 (PMID 31675489)
- CLDN1, KEAP1, NFE2L2, NQO1, OCLN (PMID 33675858)
- DIO2, DIO3 (PMID 34166751)
- MKI67, POU5F1 (PMID 26206603)
- NES (PMID 28597690)
- SQSTM1 (PMID 37330034)
- TJP1 (PMID 31622892)

The compound results in increased expression of protein:
- ACO2, ACP1, ACSS1, ADPRH, ADSS2, AFP, AKAP13, ALDH1A1, AMBP, AP1S1, APOA1, APOB, ARFGEF1, ARHGAP26, ARHGEF2, ARPC5L, ATG7, ATL2, ATP2B4, ATP6V1C1, BAG3, BCAM, BPGM, C4BPA, C8A, CAD, CALR, CD109, CDYL, CERCAM, CNDP2, CNOT11, CNRIP1, COG5, COG7, COL15A1, COL2A1, COL5A1, CPB2, CROT, CRYBG2, CSPG4, CTPS1, CUL1, CUL4A, CUL4B, DCHS1, DCN, DCTN4, DDX18, DDX21, DDX3Y, DEK, DHPS, DIAPH2, DIP2B, DKC1, DLAT, DLG1, DLST, DOCK1, DOCK11, DOCK9, DRG2, ECH1, EDEM3, EEF1E1, EFR3A, EIF3G, EIF4G1, EIF5B, ELAVL1, ENPP1, EPHX1, ERP29, ETFB, EXOC2, F5, FBL, FBN2, FCN1, FCN2, FDPS, FGD4, FHOD1, FLOT2, FLT1, FMOD, FN3K, G6PD, GALE, GBP2, GDF15, GET4, GIMAP4, GIT1, GLRX3, GNA13, GNB1, GOLT1B, GPLD1, GRWD1, GSPT2, GSR, GXYLT1, H1-2, H1-4, HADH, HAT1, HDAC1, HDAC6, HINT3, HNRNPDL, HPGD, HSPA9, HTATSF1, IFI16, IGHA1, IGHG3, IGKV1D-33, IGKV3D-15, IGLV3-21, IPO8, ISYNA1, ITGA6, ITGB4, KHSRP, KNG1, KPNA3, KPNA4, KTN1, LAMA4, LAMC3, LARP1, LARP4B, LBP, LMNB2, LMOD1, LPL, LUM, MACF1, MAGOH, MAP4, MAT2B, MBL2, MCAM, MCM2, MCM3, MDC1, MMP19 (PMID 31675489)
- MMRN1, MMRN2, MPP7, MRC1, MRE11, MUC16, MX1, MYO1B, MYO1C, NAA10, NACA, NAE1, NAGLU, NCF2, NELFB, NHLRC2, NIPBL, NOMO2, NT5C, NUDCD1, NUDT16L1, NUDT21, NUMA1, NUP98, NXN, OGDH, OXSR1, P4HA1, PANK4, PAPOLA, PARP14, PDS5A, PFKM, PGM2, PIP4K2C, PLEKHF1, PLOD3, PLTP, POLR2B, POLR3C, PPIH, PPP2R5C, PPP4C, PPP4R2, PPP6R3, PPT1, PRG2, PRKCSH, PSAP, PSMD10, PSME1, PSME3, PTPN12, PTX3, PUF60, QDPR, QNG1, QSOX1, RAB10, RAB18, RAB6B, RAI14, RAP1A, RCN1, RDX, RIC8A, RNF40, ROCK2, RPS14, RPS6KA5, SCARB2, SEC22B, SERPINA10, SF3A2, SF3A3, SGTA, SH3GLB1, SHPK, SLC22A11, SLC44A1, SLC44A2, SMARCA5, SMARCD2, SNRNP40, SNRNP70, SNRPD3, SNX8, SOD3, SRPRA, STAG1, STAG2, STAT6, STBD1, SUZ12, TAGLN, TARS1, TCAF2, TENM3, TFG, THOC2, THOC6, TIGAR, TJP1, TNFAIP2, TNXB, TOP1, TP53BP1, TRAPPC10, TRIM56, TTC38, TUBB3, TWF2, TXNDC5, UBA3, UBA5, UBAC1, UBE4B, USP15, USP47, VPS13C, VPS16, VPS53, WDR5, WDR91, XPO4, XRN2, YES1, ZC3HC1, ZFR (PMID 31675489)
- AHR, ARNT, CASP3, CYP1A1, GSTP1, KEAP1, NFE2L2, NQO1 (PMID 34571075)
- IL1B, IL6, MYLK, SNAI1, TNF (PMID 33675858)
- CXCL8, MUC5AC, MUC5B (PMID 31622892)
- SLC16A2 (PMID 37330034)

The compound results in decreased expression of mRNA:
- DIO3, MIR10395, MIR10398, MIR10401, MIR10524, MIR1244-1, MIR1256, MIR1267, MIR1271, MIR1273C, MIR1282, MIR1290, MIR1304, MIR146A, MIR205, MIR2116, MIR214, MIR215, MIR219A1, MIR223, MIR2392, MIR3142, MIR3151, MIR3162, MIR3166, MIR3191, MIR3197, MIR320A, MIR34B, MIR34C, MIR3529, MIR3613, MIR363, MIR378B, MIR3936, MIR409, MIR4254, MIR4289, MIR4305, MIR4436B1, MIR4438, MIR4483, MIR4519, MIR4530, MIR4640, MIR4644, MIR4668, MIR4695, MIR4697, MIR4700, MIR4712, MIR4713, MIR4725, MIR4758, MIR4787, MIR4793, MIR4800, MIR483, MIR486-1, MIR498, MIR5002, MIR503, MIR548AC, MIR548AL, MIR548H1, MIR548M, MIR5571, MIR605, MIR6089, MIR6130, MIR614, MIR627, MIR642A, MIR6516, MIR665, MIR668, MIR671, MIR6716, MIR6747, MIR6754, MIR6755, MIR6784, MIR6789, MIR6800, MIR6809, MIR6810, MIR6849, MIR6858, MIR6859-1, MIR6865, MIR6870, MIR6875, MIR6879, MIR6881, MIR6884, MIR6886, MIR6890, MIR6893, MIR7152, MIR764, MIR7702, MIR7706, MIRLET7A1, MIRLET7C (PMID 34166751)
- BARHL1, CDH13, CORIN, GCNT1, GDF7, HES3, LMX1A, NR5A1, RFX4, RSPO2, TGIF2-RAB5IF, VCAM1, WLS, WNT2B, WNT8B (PMID 31326446)
- BCL2, BIRC5, NANOG, POU5F1, SOD2, SOX2 (PMID 26206603)
- CLDN1, OCLN, TJP1 (PMID 33675858)
- DNMT1, DNMT3A, PAX6 (PMID 28597690)
- GSTP1, NFE2L2, NQO1 (PMID 35266255)

The compound results in increased expression of mRNA:
- DIO2, MIR1224, MIR1227, MIR1228, MIR1229, MIR1266, MIR130A, MIR130B, MIR1468, MIR210, MIR3152, MIR3174, MIR3195, MIR410, MIR424, MIR4268, MIR4281, MIR4317, MIR4321, MIR4329, MIR4428, MIR4440, MIR4445, MIR4468, MIR4507, MIR4518, MIR4737, MIR4785, MIR5003, MIR5089, MIR5189, MIR548AY, MIR548B, MIR548J, MIR550A1, MIR568, MIR5681A, MIR601, MIR621, MIR632, MIR642B, MIR6505, MIR660, MIR6734, MIR6780A, MIR6780B, MIR6790, MIR6815, MIR6882, MIR6883, MIR887, MIR888, MIR889, MIR99B (PMID 34166751)
- ABHD14A-ACY1, AHR, CBLN1, CHRNA3, CHRNB4, CKMT1B, CNTN2, CYP1A1, DLX5, FZD5, FZD8, GPR50, IGFBP3, LRRC4C, MPPED1, MTPN, NES, PAX6, RELN, SERF1A, SLIT1, SOX1, SOX2, SOX3, TFAP2A, TMEM183BP, ZIC1, ZIC3 (PMID 31326446)
- ARNT, GSTP1, KEAP1, NFE2L2, NQO1 (PMID 34571075)
- CXCL8, MUC5AC, MUC5B, NOX4 (PMID 31622892)
- CYP1A2, CYP3A4, DIO1, GSTM1 (PMID 19270788)
- BAX, MIR145, MIR335 (PMID 26206603)
- FAS (PMID 35266255)
- MIR188 (PMID 26252056)

The compound affects the expression of mRNA:
- ADPRM, ALKBH2, APOM, AQP11, ARMC10, ART5, AZI2, BCHE, C16orf86, C19orf81, C1orf210, CC2D2A, CCDC146, CCDC39, CCL28, CD207, CD58, CHEK2, CHST9, CITED2, CLVS2, CMTM1, DCAF6, DHPS, DHRS12, DHRS2, DLK2, DPPA3, DYNAP, DYNLT2B, EFNA2, FAM149A, FRS3, GNG3, GPR137, GSTZ1, H2AC6, H2BC15, H2BC17, H2BC26, H2BC5, H2BC9, H4C11, HM13, HRK, HTATIP2, IDH3B, IDNK, IGFBP4, IGFBP7, IL23A, KRT32, LGALS1, LMNA, MAPK8, MTRNR2L4, MUSTN1, NOXA1, ODAD3, OSTN, PDCD2, PLAAT1, PLPP5, PTRH1, RAB3C, RIPPLY2, RLN2, RPRML, SETD9, SFTA3, SGPP2, SHISA4, SLC2A10, SNX15, SOSTDC1, SPATA25, SPDYC, SPINK2, SPSB2, SPX, SYCE2, TAS2R14, TMEM106C, TMEM121, TMEM205, TMEM222, TPM1, TRAPPC5, UBE2C, XCL1, XCL2, ZFP36, ZNF586, ZNF699 (PMID 24834073)

The compound results in increased phosphorylation of protein:
- EGFR, MAP2K1, MAP2K2, RAF1 (PMID 38641160)
- MAPK1, MAPK3, NFKBIA (PMID 33675858)

The compound results in increased activity of protein:
- CASP3, CASP7 (PMID 22485137)
- NR1I2 (PMID 17324954)

The compound results in increased secretion of protein modified form:
- APP (PMID 22485137)

The compound results in increased degradation of protein:
- DIO2 (PMID 37330034)

The compound results in increased methylation of promoter:
- POU5F1 (PMID 26206603)

Interactions in context:
- 2-methyl-2H-pyrazole-3-carboxylic acid (2-methyl-4-o-tolylazophenyl)amide inhibits the reaction [the compound results in increased expression of AHR protein] (PMID 34571075)
- 2-methyl-2H-pyrazole-3-carboxylic acid (2-methyl-4-o-tolylazophenyl)amide inhibits the reaction [the compound results in increased expression of ARNT protein] (PMID 34571075)
- the compound inhibits the reaction [CGA protein results in increased secretion of Progesterone] (PMID 31132478)
- the compound inhibits the reaction [Acetylcholine results in increased activity of [CHRNA4 protein co-treated with CHRNB2 protein]] (PMID 22750351)
- Luteolin inhibits the reaction [the compound results in decreased expression of CLDN1 protein] (PMID 33675858)
- Luteolin promotes the reaction [the compound results in decreased expression of CLDN1 mRNA] (PMID 33675858)
- 2-methyl-2H-pyrazole-3-carboxylic acid (2-methyl-4-o-tolylazophenyl)amide inhibits the reaction [the compound results in increased expression of CYP1A1 protein] (PMID 34571075)
- benzyloxycarbonylleucyl-leucyl-leucine aldehyde inhibits the reaction [the compound results in increased degradation of DIO2 protein] (PMID 37330034)
- the compound binds to and results in decreased activity of DIO2 protein (PMID 37330034)
- the compound inhibits the reaction [USP33 protein binds to DIO2 protein] (PMID 37330034)
- the compound promotes the reaction [DIO2 protein binds to WSB1 protein] (PMID 37330034)
- the compound promotes the reaction [SQSTM1 protein binds to DIO2 protein] (PMID 37330034)
- the compound results in increased ubiquitination of and results in decreased stability of DIO2 protein (PMID 37330034)
- Decitabine inhibits the reaction [the compound results in decreased expression of DIO3 mRNA] (PMID 34166751)
- [bisphenol A co-treated with the compound] results in decreased expression of DNMT1 mRNA (PMID 28597690)
- [bisphenol A co-treated with the compound] results in decreased expression of DNMT3A mRNA (PMID 28597690)
- dabrafenib inhibits the reaction [the compound results in increased phosphorylation of EGFR protein] (PMID 38641160)
- Luteolin inhibits the reaction [the compound results in increased expression of IL1B protein] (PMID 33675858)
- Luteolin inhibits the reaction [the compound results in increased expression of IL6 protein] (PMID 33675858)
- Luteolin inhibits the reaction [the compound results in decreased expression of KEAP1 protein] (PMID 33675858)
- the compound inhibits the reaction [dabrafenib results in decreased phosphorylation of MAP2K1 protein] (PMID 38641160)
- the compound inhibits the reaction [dabrafenib results in decreased phosphorylation of MAP2K2 protein] (PMID 38641160)
- the compound inhibits the reaction [dabrafenib results in decreased phosphorylation of MAPK1 protein] (PMID 38641160)
- Luteolin inhibits the reaction [the compound results in increased phosphorylation of MAPK1 protein] (PMID 33675858)
- the compound inhibits the reaction [dabrafenib results in decreased phosphorylation of MAPK3 protein] (PMID 38641160)
- Luteolin inhibits the reaction [the compound results in increased phosphorylation of MAPK3 protein] (PMID 33675858)
- Acetylcysteine inhibits the reaction [the compound results in increased expression of MUC5B mRNA] (PMID 31622892)
- Acetylcysteine inhibits the reaction [the compound results in increased expression of MUC5B protein] (PMID 31622892)
- Luteolin inhibits the reaction [the compound results in increased expression of MYLK protein] (PMID 33675858)
- triptolide inhibits the reaction [Luteolin inhibits the reaction [the compound results in increased expression of MYLK protein]] (PMID 33675858)
- [bisphenol A co-treated with the compound] results in decreased expression of NES protein (PMID 28597690)
- Luteolin inhibits the reaction [the compound results in decreased expression of NFE2L2 protein] (PMID 33675858)
- the compound results in increased phosphorylation of and affects the localization of NFKB1 protein (PMID 33675858)
- Luteolin inhibits the reaction [the compound results in increased phosphorylation of and affects the localization of NFKB1 protein] (PMID 33675858)
- Luteolin inhibits the reaction [the compound results in increased phosphorylation of NFKBIA protein] (PMID 33675858)
- Luteolin inhibits the reaction [the compound results in decreased expression of NQO1 protein] (PMID 33675858)
- Luteolin inhibits the reaction [the compound results in decreased expression of OCLN mRNA] (PMID 33675858)
- Luteolin inhibits the reaction [the compound results in decreased expression of OCLN protein] (PMID 33675858)
- [bisphenol A co-treated with the compound] results in decreased expression of PAX6 mRNA (PMID 28597690)
- Acetylcysteine inhibits the reaction [the compound results in decreased expression of POU5F1 protein] (PMID 26206603)
- dabrafenib inhibits the reaction [the compound results in increased phosphorylation of RAF1 protein] (PMID 38641160)
- [Industrial Waste results in increased abundance of the compound] which results in decreased expression of SERPINA7 protein (PMID 31454572)
- Luteolin inhibits the reaction [the compound results in increased expression of SNAI1 protein] (PMID 33675858)
- Chloroquine inhibits the reaction [the compound results in decreased expression of SQSTM1 protein] (PMID 37330034)
- 2-(2-amino-3-methoxyphenyl)-4H-1-benzopyran-4-one inhibits the reaction [Luteolin inhibits the reaction [the compound results in decreased expression of TJP1 protein]] (PMID 33675858)
- Luteolin inhibits the reaction [the compound results in decreased expression of TJP1 mRNA] (PMID 33675858)
- Luteolin inhibits the reaction [the compound results in decreased expression of TJP1 protein] (PMID 33675858)
- ML 7 inhibits the reaction [Luteolin inhibits the reaction [the compound results in decreased expression of TJP1 protein]] (PMID 33675858)
- triptolide inhibits the reaction [Luteolin inhibits the reaction [the compound results in decreased expression of TJP1 protein]] (PMID 33675858)
- Luteolin inhibits the reaction [the compound results in increased expression of TNF protein] (PMID 33675858)

Effects on cell and tissue processes:
- Acetylcysteine inhibits the reaction [the compound results in increased apoptotic process], in Embryonic Stem Cells, Cell Line (PMID 26206603)
- the compound results in increased apoptotic process, in Embryonic Stem Cells, Cell Line (PMID 26206603)
- the compound results in increased apoptotic process, in Hep G2 Cells (PMID 34571075)
- the compound results in decreased cell growth, in THP-1 Cells (PMID 30232031)
- the compound results in decreased cell population proliferation, in Embryonic Stem Cells, Cell Line (PMID 26206603)
- the compound affects cellular calcium ion homeostasis, in Hep G2 Cells (PMID 34571075)
- the compound results in decreased cellular metabolic process, in Hep G2 Cells (PMID 34571075)
- the compound results in decreased cellular metabolic process, in Caco-2 Cells (PMID 35266255)
- the compound results in increased cellular response to DNA damage stimulus, in Hep G2 Cells, Mitochondria (PMID 34571075)
- [bisphenol A co-treated with the compound] results in decreased DNA methylation, in Embryonic Stem Cells, Cell Line, Neurons (PMID 28597690)
- the compound results in decreased DNA methylation, in Embryonic Stem Cells, Cell Line, Neurons (PMID 28597690)
- the compound results in decreased establishment of endothelial intestinal barrier, in Caco-2 Cells (PMID 33675858)
- [the compound results in decreased establishment of endothelial intestinal barrier] which results in increased transport of lucifer yellow, in Caco-2 Cells (PMID 33675858)
- Luteolin inhibits the reaction [the compound results in decreased establishment of endothelial intestinal barrier], in Caco-2 Cells (PMID 33675858)
- Luteolin inhibits the reaction [[the compound results in decreased establishment of endothelial intestinal barrier] which results in increased transport of lucifer yellow], in Caco-2 Cells (PMID 33675858)
- the compound affects glutathione metabolic process, in Hep G2 Cells (PMID 34571075)
- [the compound affects glutathione metabolic process] which results in decreased abundance of Glutathione, in Hep G2 Cells (PMID 34571075)
- the compound affects hormone metabolic process, in Serum (PMID 23333513)
- the compound promotes the reaction [[[osteum co-treated with Palmitic Acid] affects lipid catabolic process] which results in increased abundance of Malondialdehyde], in Hep G2 Cells (PMID 34757160)
- the compound results in increased lipid catabolic process, in Embryonic Stem Cells, Cell Line (PMID 26206603)
- [the compound co-treated with osteum co-treated with Palmitic Acid] results in increased lipid droplet formation, in Hep G2 Cells (PMID 34757160)
- [the compound co-treated with osteum co-treated with Palmitic Acid] results in increased mitochondrial depolarization, in Hep G2 Cells, Mitochondria (PMID 34757160)
- [the compound co-treated with osteum co-treated with Palmitic Acid] results in decreased mitochondrion organization, in Hep G2 Cells, Mitochondria (PMID 34757160)
- the compound results in decreased mitochondrion organization, in Hep G2 Cells, Mitochondria (PMID 34757160)
- the compound inhibits the reaction [dabrafenib results in increased negative regulation of cell cycle phase transition], in Thyroid Gland, Cell Line, Tumor (PMID 38641160)
- the compound results in increased negative regulation of cell population proliferation, in Trophoblasts, Cell Line, Tumor (PMID 34166751)
- the compound results in increased negative regulation of thyroid hormone generation, in Brain, Neuroglia, Cell Line, Tumor (PMID 37330034)
- [the compound co-treated with bisphenol A] results in decreased neuron differentiation, in Embryonic Stem Cells, Cell Line (PMID 28597690)
- the compound affects nucleosome organization, in HEK293 Cells (PMID 24834073)
- the compound affects nucleus organization, in Hep G2 Cells, Mitochondria (PMID 34571075)
- the compound results in increased pH reduction, in A549 Cells (PMID 31622892)
- the compound results in increased pH reduction, in Respiratory Mucosa, Epithelial Cells, Cells, Cultured (PMID 31622892)
- the compound inhibits the reaction [dabrafenib results in increased positive regulation of apoptotic process], in Thyroid Gland, Cell Line, Tumor (PMID 38641160)
- the compound results in increased positive regulation of autophagy, in Brain, Neuroglia, Cell Line, Tumor (PMID 37330034)
- [the compound results in increased positive regulation of autophagy] which results in increased degradation of DIO2 protein, in Brain, Neuroglia, Cell Line, Tumor (PMID 37330034)
- the compound results in increased positive regulation of cell population proliferation, in Thyroid Gland, Cell Line, Tumor (PMID 38641160)
- EGFR protein promotes the reaction [the compound results in increased positive regulation of cell population proliferation], in Thyroid Gland, Cell Line, Tumor (PMID 38641160)
- Acetylcysteine inhibits the reaction [the compound results in increased reactive oxygen species biosynthetic process], in Embryonic Stem Cells, Cell Line (PMID 26206603)
- the compound results in increased reactive oxygen species biosynthetic process, in Embryonic Stem Cells, Cell Line (PMID 26206603)
- the compound affects reactive oxygen species metabolic process, in Caco-2 Cells (PMID 33675858, 35266255)
- the compound affects reactive oxygen species metabolic process, in Hep G2 Cells, Intracellular Space (PMID 34571075)
- the compound affects reactive oxygen species metabolic process, in Hep G2 Cells (PMID 34757160)
- [the compound affects reactive oxygen species metabolic process] which results in increased abundance of Reactive Oxygen Species, in Caco-2 Cells (PMID 33675858, 35266255)
- [the compound affects reactive oxygen species metabolic process] which results in increased abundance of Reactive Oxygen Species, in Hep G2 Cells, Intracellular Space (PMID 34571075)
- [the compound affects reactive oxygen species metabolic process] which results in increased abundance of Reactive Oxygen Species, in Hep G2 Cells (PMID 34757160)
- the compound promotes the reaction [[[osteum co-treated with Palmitic Acid] affects reactive oxygen species metabolic process] which results in increased abundance of Reactive Oxygen Species], in Hep G2 Cells (PMID 34757160)
- Luteolin inhibits the reaction [[the compound affects reactive oxygen species metabolic process] which results in increased abundance of Reactive Oxygen Species], in Caco-2 Cells (PMID 33675858)
- [osteum co-treated with Palmitic Acid] promotes the reaction [[the compound affects reactive oxygen species metabolic process] which results in increased abundance of Reactive Oxygen Species], in Hep G2 Cells (PMID 34757160)
- the compound affects regulation of mitochondrial membrane potential, in Hep G2 Cells, Mitochondria (PMID 34571075)
- the compound results in decreased superoxide dismutase activity, in Caco-2 Cells (PMID 33675858)
- the compound results in decreased superoxide dismutase activity, in Hep G2 Cells, Mitochondria (PMID 34571075)
- Luteolin inhibits the reaction [the compound results in decreased superoxide dismutase activity], in Caco-2 Cells (PMID 33675858)
- the compound affects thyroid hormone metabolic process, in Trophoblasts, Cell Line, Tumor (PMID 34166751)
- the compound affects thyroid hormone metabolic process, in Brain, Neuroglia, Cell Line, Tumor (PMID 37330034)
- [the compound affects thyroid hormone metabolic process] which results in decreased secretion of Triiodothyronine, Reverse, in Trophoblasts, Cell Line, Tumor (PMID 34166751)
- [the compound affects thyroid hormone metabolic process] which results in increased secretion of Thyroxine, in Trophoblasts, Cell Line, Tumor (PMID 34166751)
- DIO2 protein promotes the reaction [the compound affects thyroid hormone metabolic process], in Brain, Neuroglia, Cell Line, Tumor (PMID 37330034)
- Acetylcysteine inhibits the reaction [the compound results in increased transepithelial transport], in A549 Cells (PMID 31622892)
- the compound results in increased transepithelial transport, in A549 Cells (PMID 31622892)
- the compound results in increased transepithelial transport, in Respiratory Mucosa, Epithelial Cells, Cells, Cultured (PMID 31622892)
- the compound promotes the reaction [[[osteum co-treated with Palmitic Acid] affects triglyceride metabolic process] which results in increased abundance of Triglycerides], in Hep G2 Cells (PMID 34757160)

Compound: decabromobiphenyl ether (MeSH C010902)
